TSNAXIP1 (Homo sapiens): relations recorded in Comparative Toxicogenomics Database
Gene-to-gene relations here were derived automatically, often by joining two papers through a shared chemical. They need not mean that one gene acts on the other.

TSNAXIP1 is affected by BKM120 [PMID 36139627]; CGP 52608 [PMID 28238834]; Tetrachlorobisphenol A [PMID 31326446]; acrylamide [PMID 32763439]; benzo[a]pyrene [PMID 22316170]; copper(II) sulfate [PMID 19549813]; iron dichloride [PMID 35984750]; paracetamol [PMID 29067470]; rotenone [PMID 29955902]; sodium arsenite [PMID 34032870]; sotorasib [PMID 36139627]; trametinib [PMID 36139627].
TSNAXIP1 is in a complex with RORA.